Reaction: PMF (MNXM01) [side 1] + D-fucose (MNXM1364540) [side 1] = PMF (MNXM01) [side 2] + D-fucose (MNXM1364540) [side 2]
Mass and charge balanced. Transport between compartments.
Compounds:
- PMF (MNXM01; mnx:PMF), H, charge 1, SMILES [H+]
- D-fucose (MNXM1364540; chebi:2179), C6H12O5, charge 0, SMILES C[C@H]1OC(O)[C@H](O)[C@@H](O)[C@H]1O

The same reaction in each source database:
- Rhea: D-fucose(in) + H(+)(in) = D-fucose(out) + H(+)(out)
- ModelSEED: H+ [outside] + D-Fucose [outside] = H+ [inside] + D-Fucose [inside]

Names: D-Fucose transport in via proton symport

Source identifiers: Rhea 35011, ModelSEED rxn05690
MetaNetX MNXR126764
